Urod (MGI:MGI:98916)
Organism: Mus musculus
Type: Gene Ontology causal activity model

Annotated activities:
- Urod acts causally upstream of or within heme biosynthetic process [PMID 17360334]
- Urod acts causally upstream of or within heme metabolic process [PMID 11134514]
- Urod has uroporphyrinogen decarboxylase activity [PMID 8661721]
Other statements:
- Urod (located in cytosol) [PMID 17360334]